Reaction: formaldehyde + a reduced amicyanin + NH4(+) = an oxidized amicyanin + methylamine + H2O
Not balanced or not checked.
Compounds:
- formaldehyde (MNXM1364673; chebi:16842), CH2O, charge 0, SMILES [H]C([H])=O
- a reduced amicyanin (MNXM21526; metacycM:Reduced-Amicyanins), H2CuN2S*3, charge 1, SMILES [*]N[Cu+](N[*])S[*]
- NH4(+) (MNXM729302; chebi:28938), H4N, charge 1, SMILES [H][N+]([H])([H])[H]
- an oxidized amicyanin (MNXM168754; metacycM:Oxidized-Amicyanins), H2CuN2S*3, charge 2, SMILES [*]N[Cu+2](N[*])S[*]
- methylamine (MNXM255; chebi:59338), CH6N, charge 1, SMILES [H]C([H])([H])[N+]([H])([H])[H]
- H2O (WATER; mnx:WATER), H2O, charge 0, SMILES [H]O[H]

The same reaction in each source database:
- ModelSEED: H2O + Methanamine + Oxidized-Amicyanins = NH3 + Formaldehyde + 2 H+ + Reduced-Amicyanins

Names: amine dehydrogenase; RXN-2841.c; amine: (acceptor) oxidoreductase (deaminating); methylamine dehydrogenase (amicyanin); methylamine:amicyanin oxidoreductase (deaminating); primary-amine dehydrogenase; primary-amine:(acceptor) oxidoreductase (deaminating); RXN-2841.p
EC numbers: 1.4.9.1 (methylamine dehydrogenase (amicyanin))
Source identifiers: ModelSEED rxn23809, ModelSEED rxn23810
MetaNetX MNXR176755
